# Fenoterol hydrobromide (JAN)
KEGG drug D01428
Also called: Berotec (TN)

[Properties]
- Formula: C17H21NO4. HBr
- Exact mass: 383.0732
- Mol weight: 384.26

[Efficacy]
- Bronchodilator, beta2-Adrenergic receptor agonist

[Targets]
- ADRB2

[Pathways of the targets]
- Calcium signaling pathway (hsa04020)
- cAMP signaling pathway (hsa04024)
- Neuroactive ligand-receptor interaction (hsa04080)

[Class]
- Cardiovascular agent
- DG01456  Adrenergic receptor agonist
- DG01455  beta-Adrenergic receptor agonist
- DG01452  beta2-Adrenergic receptor agonist

[Classification]
- Anatomical Therapeutic Chemical (ATC) classification > G GENITO URINARY SYSTEM AND SEX HORMONES > G02 OTHER GYNECOLOGICALS > G02C OTHER GYNECOLOGICALS > G02CA Sympathomimetics, labour repressants > G02CA03 Fenoterol
- Anatomical Therapeutic Chemical (ATC) classification > R RESPIRATORY SYSTEM > R03 DRUGS FOR OBSTRUCTIVE AIRWAY DISEASES > R03A ADRENERGICS, INHALANTS > R03AC Selective beta-2-adrenoreceptor agonists > R03AC04 Fenoterol
- Anatomical Therapeutic Chemical (ATC) classification > R RESPIRATORY SYSTEM > R03 DRUGS FOR OBSTRUCTIVE AIRWAY DISEASES > R03C ADRENERGICS FOR SYSTEMIC USE > R03CC Selective beta-2-adrenoreceptor agonists > R03CC04 Fenoterol
- Therapeutic category of drugs in Japan > 2  Agents affecting individual organs > 22  Respiratory organ agents > 225  Bronchodilators > 2252  Isoprenalines
- Drug groups > Cardiovascular agent > DG01456  Adrenergic receptor agonist > DG01455  beta-Adrenergic receptor agonist > DG01452  beta2-Adrenergic receptor agonist > DG00451  Fenoterol
- Target-based classification of drugs > G Protein-coupled receptors > Rhodopsin family > Adrenaline > ADRB2

[Comment]
- Phenethylamine derivative
- Therapeutic category: 2252
- ATC code: G02CA03 R03AC04 R03CC04
- Chemical structure group: DG00451
- Product (DG00451): D01428<JP>

[Cross-references]
- CAS: 1944-12-3
- PubChem: 7848491
- LigandBox: D01428
- NIKKAJI: J220.066J
